K+:H+ antiporter
KEGG ortholog K03455
Symbol: KEA1_2_3, kefB, kefC

Functional classification
KEGG Orthology (KO) > Brite Hierarchies > Protein families: signaling and cellular processes > Transporters
Transporters > Other transporters > Electrochemical potential-driven transporters

Genes in model organisms
Arabidopsis thaliana (thale cress): KEA1, KEA2, KEA3
Oryza sativa japonica (Japanese rice): 4337441, 4352807
Pseudomonas aeruginosa PAO1: PA5518, PA5529

Cross-references
COG: COG0475 COG1226
GO: 0015386
TC: 2.A.37.1

References
Kunz HH et al. Plastidial transporters KEA1, -2, and -3 are essential for chloroplast osmoregulation, integrity, and pH regulation in Arabidopsis. Proc Natl Acad Sci U S A 111:7480-5 (2014) doi:10.1073/pnas.1323899111
Bolter B et al. The topology of plastid inner envelope potassium cation efflux antiporter KEA1 provides new insights into its regulatory features. Photosynth Res 145:43-54 (2020) doi:10.1007/s11120-019-00700-2
